Significant impact of an imbalance in calcium ions (Ca2+) on immunogenic cell death (ICD)
Regulation of immunogenic cell death and potential applications in cancer therapy. Kun Fang, et al. Front Immunol. 2025;16(NA). PMC11979251, F4

The significant impact of an imbalance in calcium ions (Ca2+) on immunogenic cell death (ICD). (1) An increase in calcium ion concentration activates cPLA2, which in turn leads to cell membrane damage and the activation of related pathways. (2) A calcium ion imbalance in cells mainly results from the mitochondrial calcium overload pathway. When calcium carbonate nanoparticles were incorporated with the Ca2+ enhancer curcumin (PEGCaCUR), they not only regulated mitochondrial calcium overload but also induced ICD. Moreover, when PEGCaCUR were combined with ultrasound, ICD was further enhanced. (3) Zinc-based complexes Zn1 and Zn2 can activate ICD through Ca2+-mediated endoplasmic reticulum (ER) stress
